Pyridoxal 5'-phosphate salvage in Cereibacter sphaeroides (strain ATCC 17023 / DSM 158 / JCM 6121 / CCUG 31486 / LMG 2827 / NBRC 12203 / NCIMB 8253 / ATH 2.4.1.) (Rhodobacter sphaeroides)

Class: Cofactor metabolism

Sub-pathway: pyridoxal 5'-phosphate from pyridoxamine 5'-phosphate
Step 1 of 1: Pyridoxine/pyridoxamine 5'-phosphate oxidase, gene pdxH (RHOS4_09330), UniProt Q3J3Y3, EC 1.4.3.5
  pyridoxamine 5'-phosphate + O2 + H2O = pyridoxal 5'-phosphate + H2O2 + NH4(+) [RHEA:15817]
  pyridoxine 5'-phosphate + O2 = pyridoxal 5'-phosphate + H2O2 [RHEA:15149]
  Cofactors: FMN
  Function: Catalyzes the oxidation of either pyridoxine 5'-phosphate (PNP) or pyridoxamine 5'-phosphate (PMP) into pyridoxal 5'-phosphate (PLP).
  Evidence for the pathway: by sequence model

Sub-pathway: pyridoxal 5'-phosphate from pyridoxine 5'-phosphate
Step 1 of 1: Pyridoxine/pyridoxamine 5'-phosphate oxidase, gene pdxH (RHOS4_09330), UniProt Q3J3Y3, EC 1.4.3.5
  pyridoxamine 5'-phosphate + O2 + H2O = pyridoxal 5'-phosphate + H2O2 + NH4(+) [RHEA:15817]
  pyridoxine 5'-phosphate + O2 = pyridoxal 5'-phosphate + H2O2 [RHEA:15149]
  Cofactors: FMN
  Evidence for the pathway: by sequence model
